EC 1.5.1.53: methylenetetrahydrofolate reductase (NADPH)

Other names: 5,10-CH2-H4folate reductase; 5,10-methylenetetrahydrofolate reductase (FADH2); 5,10-methylenetetrahydrofolate reductase (NADPH); N(5),10-methylenetetrahydrofolate reductase
Class: Oxidoreductases (EC 1.-.-.-) > Acting on the CH-NH group of donors (EC 1.5.-.-) > With NAD(+) or NADP(+) as acceptor (EC 1.5.1.-)
Reaction catalysed:
- (6S)-5-methyl-5,6,7,8-tetrahydrofolate + NADP(+) = (6R)-5,10-methylene-5,6,7,8-tetrahydrofolate + NADPH + H(+)
Rhea reactions: (6S)-5-methyl-5,6,7,8-tetrahydrofolate + NADP(+) = (6R)-5,10-methylene-5,6,7,8-tetrahydrofolate + NADPH + H(+) (RHEA:19817)
Comments:
- A flavoprotein (FAD).
- The enzyme from yeast and mammals catalyzes a physiologically irreversible reduction of 5,10-methylenetetrahydrofolate to 5-methyltetrahydrofolate using NADPH as the electron donor.
- It plays an important role in folate metabolism by regulating the distribution of one-carbon moieties between cellular methylation reactions and nucleic acid synthesis.
- The enzyme contains an N-terminal catalytic domain and a C-terminal allosteric regulatory domain that binds S-adenosyl-L-methionine, which acts as an inhibitor. cf. EC 1.5.1.54, EC 1.5.1.20, and EC 1.5.7.1.
Cofactors recorded on its proteins: FAD (7)
Pathways recorded on its proteins:
- One-carbon metabolism; tetrahydrofolate interconversion (7)

Swiss-Prot proteins (7 in 7 organisms):
- Bos taurus (Bovine): MTHFR (Q5I598)
- Caenorhabditis elegans: mthf-1 (Q17693)
- Homo sapiens (Human): MTHFR (P42898)
- Macaca fascicularis (Crab-eating macaque) (Cynomolgus monkey): MTHFR (Q60HE5)
- Mus musculus (Mouse): Mthfr (Q9WU20)
- Saccharomyces cerevisiae (strain ATCC 204508 / S288c) (Baker's yeast): MET13 (P53128)
- Schizosaccharomyces pombe (strain 972 / ATCC 24843) (Fission yeast): met11 (O74927)
